Hybrid synthesis from a substituted phthalonitrile, uncovering an alternative pathway leading to Ar‐ABBA TBTAP hybrid (Ar=4‐methoxyphenyl); crystal structures of hybrids 7 and 8 (solvent molecules omitted for clarity)
Complementary Syntheses Giving Access to a Full Suite of Differentially Substituted Phthalocyanine‐Porphyrin Hybrids. Faeza Alkorbi, et al. Angew Chem Int Ed Engl. 2021 Mar 29;60(14):7632-7636. PMC8048519, Scheme 2
